Curated chemical-gene interactions, Comparative Toxicogenomics Database
Organism: Homo sapiens

The compound results in increased expression of protein modified form:
- AXL (PMID 26206560)

Interactions in context:
- APOE protein affects the abundance of the compound (PMID 15952022)
- APOE protein affects the uptake of the compound (PMID 16847429)
- the compound inhibits the reaction [Warfarin results in decreased expression of AXL protein modified form] (PMID 26206560)
- CYP2C9 gene polymorphism affects the reaction [the compound affects the susceptibility to Warfarin] (PMID 27462768)
- CYP4F2 protein affects the metabolism of the compound (PMID 19741565)
- the compound affects the carboxylation of and affects the secretion of PROS1 protein (PMID 10706868)
- UBIAD1 protein results in increased metabolism of the compound metabolite (PMID 20953171)
- [UBIAD1 protein results in increased metabolism of the compound metabolite] which results in increased chemical synthesis of menatetrenone (PMID 20953171)

Compound: Vitamin K (MeSH D014812)
